Organism: Homo sapiens

Regulation collected from pathway and interaction resources:
FGF21 (Fibroblast growth factor 21) represses transcription of [this gene product] [TransmiR; PMID 27905947]
MYCN (N-myc proto-oncogene protein) represses transcription of [this gene product] [TransmiR; PMID 27167114]
NFYA (Nuclear transcription factor Y subunit alpha) represses transcription of [this gene product] [TransmiR; PMID 27199118]
NKX2-1 (Homeobox protein Nkx-2.1) induces transcription of [this gene product] [TransmiR; PMID 23625920]
TTF1 (Transcription termination factor 1) induces transcription of [this gene product] [TransmiR; PMID 23625920]

Target: hsa-miR-33a*
Identifier: MIMAT0004506